# protein-Npi-phosphohistidine---maltose phosphotransferase
EC 2.7.1.208
Class: Transferases > Transferring phosphorus-containing groups > Phosphotransferases with an alcohol group as acceptor
Systematic name: protein-Npi-phospho-L-histidine:maltose Npi-phosphotransferase
Also called: malT (gene name); maltose PTS permease; EIIMal; Enzyme IIMal

## Reaction
- [protein]-Npi-phospho-L-histidine + maltose[side 1] = [protein]-L-histidine + maltose 6'-phosphate[side 2]

## Reactions in KEGG
- Protein N(pi)-phospho-L-histidine + Maltose <=> Protein histidine + Maltose 6'-phosphate (R06236)
- Protein N(pi)-phospho-L-histidine + Maltose <=> Protein histidine + Maltose 6'-phosphate (R04111)

## Substrates
- [protein]-Npi-phospho-L-histidine; maltose[side 1]

## Products
- [protein]-L-histidine; maltose 6'-phosphate[side 2]

## Pathways
- Starch and sucrose metabolism (map00500)

## Comment
- This enzyme is a component (known as enzyme II) of a phosphoenolpyruvate (PEP)-dependent, sugar transporting phosphotransferase system (PTS). The system, which is found only in prokaryotes, simultaneously transports its substrate from the periplasm or extracellular space into the cytoplasm and phosphorylates it. The phosphate donor, which is shared among the different systems, is a phospho-carrier protein of low molecular mass that has been phosphorylated by EC 2.7.3.9 (phosphoenolpyruvate---protein phosphotransferase). Enzyme II, on the other hand, is specific for a particular substrate, although in some cases alternative substrates can be transported with lower efficiency. The reaction involves a successive transfer of the phosphate group to several amino acids within the enzyme before the final transfer to the substrate.

## Orthologs
- maltose PTS system EIICB or EIICBA component (malT, K20108)
- maltose/glucose PTS system EIICB component (malX, K02791): E. coli malX
- alpha-glucoside PTS system EIICB component (glvC, malP, K02750): E. coli glvB, glvC

## History
- EC 2.7.1.208 created 1972 as EC 2.7.1.69, part transferred 2016 to EC 2.7.1.208

## References
- Robrish SA et al. Phosphoenolpyruvate-dependent maltose:phosphotransferase activity in Fusobacterium mortiferum ATCC 25557: specificity, inducibility, and product analysis. J Bacteriol 176:3250-6 (1994) PMID:8195080
- Webb AJ et al. A phosphoenolpyruvate-dependent phosphotransferase system is the principal maltose transporter in Streptococcus mutans. J Bacteriol 189:3322-7 (2007) PMID:17277067
